MNXR152886: adenine phosphoribosyltransferase

Reaction: 5-amino-1-(5-phospho-beta-D-ribosyl)imidazole-4-carboxamide + diphosphate = 5-phospho-alpha-D-ribose 1-diphosphate + C04051
Not balanced or not checked.
Compounds:
- 5-amino-1-(5-phospho-beta-D-ribosyl)imidazole-4-carboxamide (MNXM1103365; chebi:58475), C9H13N4O8P, charge -2, SMILES NC(=O)C1=C(N)N([C@@H]2O[C@H](COP(=O)([O-])[O-])[C@@H](O)[C@H]2O)C=N1
- diphosphate (MNXM11; chebi:33019), HO7P2, charge -3, SMILES [H]OP(=O)([O-])OP(=O)([O-])[O-]
- 5-phospho-alpha-D-ribose 1-diphosphate (MNXM1104453; chebi:58017), C5H8O14P3, charge -5, SMILES O=P([O-])([O-])OC[C@H]1O[C@H](OP(=O)([O-])OP(=O)([O-])[O-])[C@H](O)[C@@H]1O
- C04051 (MNXM736127; seedM:cpd16736)
EC numbers: 2.4.2.7 (adenine phosphoribosyltransferase)

The same reaction in each source database:
- ModelSEED rxn12778 (adenine phosphoribosyltransferase; ADPT2): PPi + H+ + AICAR = PRPP + C04051
